Cxcr5
Organism: Mus musculus
Protein name: C-X-C chemokine receptor type 5

Ligands in cell-cell communication lists:
Cxcl13 (C-X-C motif chemokine 13): listed by Baccin 2020, Cain 2020, CellChatDB v2, CellTalkDB, ConnectomeDB2025, Ding 2016, LIANA mouse consensus, NicheNet v1, OmniPath ligrecextra, Skelly 2018, Yuzwa 2016; CXCL signalling; secreted signaling; KEGG: mmu04060; stimulation; Chemokine; secreted ligand; curators' verdict: not expressed; PMID 26752644, 11994465, 10699158, 9463416, 9486651, 28389721, 22913878, 22633458
Ccl3 (C-C motif chemokine 3): listed by NicheNet v1, Yuzwa 2016; predicted
Ccl4 (C-C motif chemokine 4): listed by NicheNet v1, Yuzwa 2016; predicted
Ccl5 (C-C motif chemokine 5): listed by NicheNet v1, Yuzwa 2016; predicted
Agt (Angiotensinogen): listed by NicheNet v1; predicted
Anxa1 (Annexin A1): listed by NicheNet v1; predicted
Apln (Apelin): listed by NicheNet v1; predicted
App (Amyloid-beta precursor protein): listed by NicheNet v1; predicted
C3 (Complement C3): listed by NicheNet v1; predicted
CCL16: listed by Yuzwa 2016
Ccl19 (C-C motif chemokine 19): listed by NicheNet v1; predicted
Ccl20 (C-C motif chemokine 20): listed by NicheNet v1; predicted
Ccl21a (C-C motif chemokine 21a): listed by NicheNet v1; predicted
Ccl25 (C-C motif chemokine 25): listed by NicheNet v1; predicted
Ccl28 (C-C motif chemokine 28): listed by NicheNet v1; predicted
Cort (Cortistatin): listed by NicheNet v1; predicted
Cxcl1 (Growth-regulated alpha protein): listed by NicheNet v1; predicted
Cxcl10 (C-X-C motif chemokine 10): listed by NicheNet v1; predicted
Cxcl11 (C-X-C motif chemokine 11): listed by NicheNet v1; predicted
Cxcl12 (Stromal cell-derived factor 1): listed by NicheNet v1; predicted
Cxcl16 (C-X-C motif chemokine 16): listed by NicheNet v1; predicted
Cxcl2 (C-X-C motif chemokine 2): listed by NicheNet v1; predicted
Cxcl5 (C-X-C motif chemokine 5): listed by NicheNet v1; predicted
Cxcl9 (C-X-C motif chemokine 9): listed by NicheNet v1; predicted
Gal (Galanin peptides): listed by NicheNet v1; predicted
Gm13306: listed by NicheNet v1; predicted
Hc: listed by NicheNet v1; predicted
Hebp1 (Heme-binding protein 1): listed by NicheNet v1; predicted
Insl5 (Insulin-like peptide INSL5): listed by NicheNet v1; predicted
Kng1 (Kininogen-1): listed by NicheNet v1; predicted
Nms (Neuromedin-S): listed by NicheNet v1; predicted
Nmu (Neuromedin-U): listed by NicheNet v1; predicted
Npb (Neuropeptide B): listed by NicheNet v1; predicted
Npw: listed by NicheNet v1; predicted
Npy (Pro-neuropeptide Y): listed by NicheNet v1; predicted
Pdyn (Proenkephalin-B): listed by NicheNet v1; predicted
Penk (Proenkephalin-A): listed by NicheNet v1; predicted
Pf4 (Platelet factor 4): listed by NicheNet v1; predicted
Pmch (Pro-MCH): listed by NicheNet v1; predicted
Pnoc (Prepronociceptin): listed by NicheNet v1; predicted
Pomc (Pro-opiomelanocortin): listed by NicheNet v1; predicted
Ppbp: listed by NicheNet v1; predicted
Ppy (Pancreatic polypeptide prohormone): listed by NicheNet v1; predicted
Pyy (Peptide YY): listed by NicheNet v1; predicted
Rln3 (Relaxin-3): listed by NicheNet v1; predicted
Saa1 (Serum amyloid A-1 protein): listed by NicheNet v1; predicted
Sst (Somatostatin): listed by NicheNet v1; predicted